Sgcb (MGI:MGI:1346523)
GO-CAM causal activity model. Organism: Mus musculus.

Annotated activities:
- Sgcb acts causally upstream of or within muscle cell development [PMID 10678176]
- Sgcb acts causally upstream of or within vascular associated smooth muscle cell development [PMID 10678176]
- Sgcb acts causally upstream of or within cardiac muscle cell development [PMID 10678176]
- Sgcb acts causally upstream of or within membrane organization [PMID 12189167]
- Sgcb has protein binding; input Sgcg [PMID 16524571]
- Sgcb has protein binding; input Sgcd [PMID 16524571]
- Sgcb has protein binding; input Dmd [PMID 16524571]
Other statements:
- Sgcb (located in plasma membrane (part of cardiac muscle cell)) [PMID 10481911]
- Sgcb (located in plasma membrane (part of coronary artery; part of smooth muscle cell)) [PMID 10481911]
- Sgcb (located in plasma membrane) [PMID 10448073]
- Sgcb (located in plasma membrane) [PMID 17164264]
- Sgcb (located in sarcolemma (part of cell of skeletal muscle; part of skeletal muscle tissue)) [PMID 10678176]
- Sgcb (part of dystroglycan complex) [PMID 10678176]
- Sgcb (part of sarcoglycan complex) [PMID 16524571]